Autophagic Organelles in DNA Damage Response
Autophagic Organelles in DNA Damage Response. Jeongha Kim, et al. Front Cell Dev Biol. 2021;9:668735. PMC8072393, F2

Schematic representation between ER stress factor and ER-phagy. The figure represents a signaling pathway of ER-phagy while damaged ER is engulfed by autophagosome. When ER stress is induced by DNA damage, the IRE1a, PERK, and ATF6 signaling pathways are activated, resulting in the formation of autophagosomes.

Automatic matches of the figure's words to Homo sapiens gene names (unchecked): XBP1, ATG14, UVRAG, EIF2A, ATF4, ATG12, ATG5, ATF6
Automatic matches of the figure's words to Mus musculus gene names (unchecked): Xbp1, Atg14, Uvrag, Eif2a, Atf4, Atg12, Atg5, Atf6
